MupA-Product (cpd36865) in ModelSEED biochemistry

formula C30H52N3O14PR2S, charge 0; SMILES *[NH2+][C@@H](COP(=O)([O-])OCC(C)(C)[C@@H](O)C(=O)NCCC(=O)NCCSC(=O)CC(=O)C[C@H](O)[C@H](O)[C@H](O)[C@H](C)C/C=C/[C@@H](C)[C@H](C)O)C(*)=O

Synonyms: a (5S,6S,7R,8R,10E,12R,13S)-5,6,7,13-tetrahydroxy-8,12-dimethyl-3-oxotetradec-10-enoyl-[acp]

MetaCyc MupA-Product

Formed in:
- NADPH + O2 + H+ + (5R,7S,8R,10E,12R,13S)-5,7,13-trihydroxy-8,12-dimethyl-3-oxotetradec-10-enoyl-[acp] <=> H2O + NADP + MupA-Product (rxn43126)
Consumed in:
- H2O + Acetyl-ACP + MupA-Product <=> H+ + ACP + MupH-Product (rxn44607)